RHEA:78039: 1-O-alkylglycerol + a 1,2-diacyl-sn-glycero-3-phosphocholine = 1-O-alkyl-3-acylglycerol + a 1-acyl-sn-glycero-3-phosphocholine

Participants:
- 1-O-alkylglycerol [1(3)-O-alkylglycerol]: CHEBI:77997; formula C3H7O3R, charge 0; SMILES *OCC(O)CO
- a 1,2-diacyl-sn-glycero-3-phosphocholine [1,2-diacyl-sn-glycero-3-phosphocholine]: CHEBI:57643; formula C10H18NO8PR2, charge 0; SMILES [1*]C(=O)OC[C@H](COP(=O)([O-])OCC[N+](C)(C)C)OC([2*])=O
- 1-O-alkyl-3-acylglycerol [1-alkyl-3-acylglycerol]: CHEBI:76225; formula C4H6O4R2, charge 0; SMILES *OCC(O)COC(*)=O
- a 1-acyl-sn-glycero-3-phosphocholine [1-O-acyl-sn-glycero-3-phosphocholine]: CHEBI:58168; formula C9H19NO7PR, charge 0; SMILES [1*]C(=O)OC[C@@H](O)COP(=O)([O-])OCC[N+](C)(C)C
Reaction SMILES (left to right): *OCC(O)CO.[1*]C(=O)OC[C@]([H])(COP(=O)([O-])OCC[N+](C)(C)C)OC([2*])=O>>*OCC(O)COC(*)=O.[1*]C(=O)OC[C@@H](O)COP(=O)([O-])OCC[N+](C)(C)C
Status: preliminary, chemically balanced.
Specific form of: 1-O-alkylglycerol + a 1,2-diacyl-sn-glycero-3-phosphocholine = 1-O-alkyl-3-acylglycerol + a monoacyl-sn-glycero-3-phosphocholine (RHEA:44472)

Enzymes curated in Swiss-Prot (5 proteins, 5 organisms):
- Bos taurus (Bovine): PLA2G15, Lysosomal phospholipase A and acyltransferase (Q8WMP9; physiological direction left-to-right; by similarity)
- Canis lupus familiaris (Dog) (Canis familiaris): PLA2G15, Lysosomal phospholipase A and acyltransferase (Q6XPZ3; physiological direction left-to-right; by similarity)
- Homo sapiens (Human): PLA2G15, Lysosomal phospholipase A and acyltransferase (Q8NCC3; physiological direction left-to-right; by similarity)
- Mus musculus (Mouse): Pla2g15, Lysosomal phospholipase A and acyltransferase (Q8VEB4; physiological direction left-to-right; curator inference; PMID:17626977)
- Rattus norvegicus (Rat): Pla2g15, Lysosomal phospholipase A and acyltransferase (Q675A5; physiological direction left-to-right; by similarity)

Literature: PMID:16837646, PMID:17626977
